Beta-cc Mediates Resilience to Photooxidative Stress via the SCL14-Dependent Xenobiotic Response.Photooxidation under excessive light stress generates toxic RCS metabolites and increases Beta-cc concentration
Decoding β-Cyclocitral-Mediated Retrograde Signaling Reveals the Role of a Detoxification Response in Plant Tolerance to Photooxidative Stress. Stefano D’Alessandro, et al. Plant Cell. 2018 Oct;30(10):2495-2511. PMC6241270, F13

β-cc Mediates Resilience to Photooxidative Stress via the SCL14-Dependent Xenobiotic Response.Photooxidation under excessive light stress generates toxic RCS metabolites and increases β-cc concentration. β-cc induces the expression of SCL14 leading to enhanced expression of ANAC102 and finally a strong activation of the xenobiotic detoxification response. In this response, ANAC102 is upstream of ANAC002, ANAC032, and ANAC081 expression and consequently of the enzymes controlled by these transcription factors. Furthermore, the strong induction of the AER, AKR, ALDH, and SDR enzymes and of the glucosyl and glutathione transferases in the xenobiotic detoxification pathway assures the elimination of the RCS produced under stress conditions. Reducing RCS accumulation limits the positive feedback on lipid peroxidation and leads to tolerance rather than cell death.
